# LtbR regulon

Organism: Mycobacterium smegmatis str. MC2 155
Source: RegPrecise 3
Regulator type: Transcription factor
Regulation mode: repressor
Size: 3 genes in 2 operons
Method: comparative genomics reconstruction; positions are relative to the first gene's start codon

Regulated operons:
- ltbR. Sites: TATCTCAAAATACGAGACG at -32 (score 5.4); AGTATCTCTCTGTGAGAAA at -11 (score 4.1). Genes: ltbR (MSMEG_2386): Leucine and tryptophan biosynthesis transcriptional regulator LtbR, IclR family.
- leuC-leuD. Sites: TTTCTCACAGAGAGATACT at -119 (score 4.1); CGTCTCGTATTTTGAGATA at -98 (score 5.4). Genes: leuC (MSMEG_2387): 3-isopropylmalate dehydratase large subunit (EC 4.2.1.33); leuD (MSMEG_2388): 3-isopropylmalate dehydratase small subunit (EC 4.2.1.33).

Biological process: Leucine biosynthesis
Regulator family: IclR
Regulator locus tag: MSMEG_2386
Regulog: LtbR - Mycobacteriaceae
